Organism: Mus musculus

Receptors in cell-cell communication lists:
1. F2r (Proteinase-activated receptor 1): listed by CellChatDB v2, LIANA mouse consensus, OmniPath ligrecextra; PARs signalling; secreted signaling; KEGG: mmu04080; stimulation
2. F2rl1 (Proteinase-activated receptor 2): listed by CellChatDB v2, LIANA mouse consensus, OmniPath ligrecextra; PARs signalling; secreted signaling; KEGG: mmu04080; stimulation; PMID 10978167
3. F2rl2 (Proteinase-activated receptor 3): listed by CellChatDB v2, LIANA mouse consensus, OmniPath ligrecextra; PARs signalling; secreted signaling; KEGG: mmu04080; stimulation
4. F2rl3 (Proteinase-activated receptor 4): listed by CellChatDB v2, LIANA mouse consensus, OmniPath ligrecextra; PARs signalling; secreted signaling; KEGG: mmu04080; stimulation
5. Pard3 (Partitioning defective 3 homolog): listed by CellChatDB v2, LIANA mouse consensus; PARs signalling; secreted signaling; KEGG: mmu04080
6. G3XA13: listed by OmniPath ligrecextra; stimulation

Ligand: Try5
Protein name: Trypsin-5